A biochemical reaction

Equation
D-Glucose 1-phosphate + H2O <=> alpha-D-Glucose + Orthophosphate

Compounds
- H2O (C00001, H2O)
- Orthophosphate (C00009, H3PO4)
- D-Glucose 1-phosphate (C00103, C6H13O9P)
- alpha-D-Glucose (C00267, C6H12O6)

Substrate-product pairs
- D-Glucose 1-phosphate / alpha-D-Glucose (RC00078)

Pathways
- Glycolysis / Gluconeogenesis (map00010)
- Microbial metabolism in diverse environments (map01120)

The reaction described above: alpha-D-glucose-1-phosphate phosphohydrolase
KEGG reaction R00947

Enzymes
- glucose-1-phosphatase (EC 3.1.3.10)

Orthologs
- glucose-1-phosphatase (agp, K01085): E. coli agp
- glucose-1-phosphatase (yihX, K20866): E. coli yihX
